Automatic matches of the figure's words to Homo sapiens gene names (unchecked): PFKM, A4GALT

Caption: Glycolysis. Glycolysis consists of two stages, the first stage consuming ATP and the second stage generating ATP. There are three crucial reactions in tumor cells. First, HK catalyzes the conversion of glucose to glucose-6-phosphate. Second, fructose-6-phosphate is converted into fructose 1,6-bisphosphate by PFK1, and fructose 1,6-bisphosphate is converted into fructose 2,6-bisphosphate by PFK2. Third, phosphoenolpyruvate is converted into pyruvate by PK. Curved arrows indicate that HK, PFK1 and PK are overexpressed in cancer cells. HK, hexokinase; PK, pyruvate kinase; PFK, phosphofructokinase.
Paper: Crucial role of the pentose phosphate pathway in malignant tumors. Lin Jin, et al. Oncol Lett. 2019 May;17(5):4213-4221. PMC6444344, Figure 2
Pathway figure: Glycolysis
